Betaine aldehyde (cpd00447) in ModelSEED biochemistry

formula C5H12NO, charge 1, mass 102.0; SMILES C[N+](C)(C)CC=O; InChIKey SXKNCCSPZDCRFD-UHFFFAOYSA-N

Synonyms: N,N,N-trimethyl-2-oxoethylammonium; N,N,N-trimethyl-2-oxoethanaminium; glycine betaine aldehyde

KEGG C00576; MetaCyc BETAINE_ALDEHYDE; ChEBI 15710; BiGG betald

Formed in:
- O2 + 2 Choline => 2 H2O + 2 Betaine aldehyde (rxn00032, EC 1.1.3.17)
- O2 + Choline => H2O2 + Betaine aldehyde (rxn00752, EC 1.1.3.17)
- Choline + A <=> Betaine aldehyde + AH2 (rxn05921, EC 1.1.99.1)
- O2 + 2 H+ + Choline + 2 Reducedferredoxin <=> 2 H2O + Betaine aldehyde + 2 Oxidizedferredoxin (rxn07270, EC 1.14.15.7)
- FAD + Choline <=> Betaine aldehyde + FADH2 (rxn10062, EC 1.1.99.1)
- NAD + Choline <=> NADH + H+ + Betaine aldehyde (rxn10770, EC 1.1.1.1)
- Pyrroloquinoline-quinone + Choline => Betaine aldehyde + PQQH2 (rxn11935, EC 1.1.99.1)
- NADP + Choline <=> NADPH + H+ + Betaine aldehyde (rxn12191, EC 1.1.1.-, 1.1.1.1)
- Choline + Acceptor <=> Betaine aldehyde + Donor-H2 (rxn19288, EC 1.1.99.1)
- Betaine aldehyde hydrate => H2O + Betaine aldehyde (rxn24144)
- O2 + Choline + Reducedferredoxin <=> H2O + Betaine aldehyde + Oxidizedferredoxin (rxn31521)
- NADP + Choline => NADPH + ADP + Betaine aldehyde (rxn31731, EC 1.1.1.1)
- Choline + ETR-Quinones <=> Betaine aldehyde + ETR-Quinols (rxn44464)
- Choline + Sulfur-Acceptors <=> 2 H+ + Betaine aldehyde + Donor-H2 (rxn49138)
- Choline [inside] + ETR-Quinones [outside] <=> Betaine aldehyde [inside] + ETR-Quinols [outside] (rxn58381)
Consumed in:
- H2O + NAD + Betaine aldehyde => NADH + 2 H+ + BET (rxn01867, EC 1.2.1.8)
- H2O + NADP + Betaine aldehyde => NADPH + 2 H+ + BET (rxn01868, EC 1.2.1.8)
- H2O + FAD + Betaine aldehyde <=> H+ + BET + FADH2 (rxn01869, EC 1.1.99.1)
- H2O + O2 + Betaine aldehyde => H2O2 + H+ + BET (rxn11743, EC 1.1.3.17)
- H2O + Pyrroloquinoline-quinone + Betaine aldehyde => H+ + BET + PQQH2 (rxn11931, EC 1.1.99.1)
- 2 H+ + Betaine aldehyde + 2 e- <=> Choline (rxn41096)
- 2 H+ [inside] + Betaine aldehyde [inside] + 2 e- [outside] <=> Choline [inside] (rxn59199)